Mbl2: innate immunity interactions
Curated in InnateDB. Organism: Mus musculus.

- Hepacam (GlialCAM) physically associates with Mbl2 (physical association). unspecified method, PMID 18203261
- Mbl2 physically associates with Ptprc (physical association). pull down, T-lymphoma cell line, PMID 11564800